22-hydroxy-3-oxochol-4-en-24-oyl-CoA (cpd24004) in ModelSEED biochemistry

formula C45H66N7O19P3S, charge -4, mass 1137.0; SMILES C[C@H](C(O)CC(=O)SCCNC(=O)CCNC(=O)[C@H](O)C(C)(C)COP(=O)([O-])OP(=O)([O-])OC[C@H]1O[C@@H](n2cnc3c(N)ncnc32)[C@H](O)[C@@H]1OP(=O)([O-])[O-])[C@H]1CC[C@H]2[C@@H]3CCC4=CC(=O)CC[C@]4(C)[C@H]3CC[C@]12C; InChIKey PWKWOPLMMQRHSP-FILDTDSGSA-J

MetaCyc CPD-13698

Consumed in:
- 22-hydroxy-3-oxochol-4-en-24-oyl-CoA <=> H2O + 3-oxochol-4,22-dien-24-oyl-CoA (rxn23124, EC 4.2.1.-)
- NAD + 22-hydroxy-3-oxochol-4-en-24-oyl-CoA <=> NADH + H+ + 3,22-dioxochol-4-en-24-oyl-CoA (rxn23125, EC 1.1.1.35)
- 22-hydroxy-3-oxochol-4-en-24-oyl-CoA <=> Acetyl-CoA + 3,23-dioxo-23,24-bisnorchol-4-ene (rxn59586)